Relations between molecules in a Homo sapiens pathway from PathBank.
These relations were computed from reaction records, so a cited paper may support only one of the underlying steps.

- AHCY catalyses a step that precedes the step catalysed by BHMT [PMID 2596825, 8798461, 9281325, 9586999, 12590576, 18457970 and 1 more]; CBS [PMID 681363, 1711890, 6456763, 7305945, 9586999, 10052942 and 4 more]; MTR [PMID 2407589, 2596825, 8968736, 8968737, 9013615, 9586999 and 3 more].
- AMD1 catalyses a step that precedes the step catalysed by SRM [PMID 2069720, 2460457, 8343131, 10029540, 11583147].
- BHMT catalyses a step that precedes the step catalysed by CBS, IL4I1, MTR; MARS1 [PMID 8798461, 11714285, 18457970]; MAT2A, MAT2B [PMID 8798461, 9175157, 9281325, 10514445, 10644686, 12163696 and 1 more].
- CBS catalyses a step that precedes the step catalysed by BHMT; CTH [PMID 681363, 6456763, 10052942, 10212249, 11524006, 19261609 and 1 more].
- Each of MAT2A, MAT2B catalyses a step that precedes the step catalysed by AMD1 [PMID 2460457, 9175157, 10029540, 10514445, 10644686, 11583147 and 1 more].
- MTAP catalyses a step that precedes the step catalysed by IL4I1, MARS1, MAT2A, MAT2B.
- MTFMT catalyses a step that precedes the step catalysed by SHMT1.
- MTHFR catalyses a step that precedes the step catalysed by MTR [PMID 2383427, 2407589, 9013615, 11929966, 29891918].
- MTR catalyses a step that precedes the step catalysed by IL4I1; MARS1 [PMID 2407589, 8968737, 9013615, 10978155, 11714285]; MAT2A, MAT2B [PMID 2407589, 8968736, 8968737, 9013615, 9175157, 10514445 and 3 more]; SHMT1 [PMID 2407589, 8505317, 8611185, 8968736, 9013615, 9038835].
- SHMT1 catalyses a step that precedes the step catalysed by CBS [PMID 681363, 8505317, 19531479]; MAT2A, MAT2B; MTHFR [PMID 2383427, 7726158, 8505317, 9753690, 11929966, 29891918].
- SRM catalyses a step that precedes the step catalysed by MTAP [PMID 2069720, 2543672, 2730590, 3091600, 6785752, 8343131 and 3 more].
- acceptor is consumed under control of CHDH [PMID 23906661].
- choline is consumed under control of CHDH [PMID 12951056, 14429690, 15321791, 23906661].
- water is consumed under control of MAT2A, MAT2B.
- S-adenosyl-L-methionine is consumed under control of AMD1 [PMID 2460457]; DNMT1 [PMID 1594447].
- ATP is consumed under control of MARS1, MAT2A, MAT2B.
- glycine is consumed under control of DNMT1.
- Each of S-adenosylmethioninamine, putrescine is consumed under control of SRM.
- Each of (6R)-5,10-methylenetetrahydrofolate(2-), NADH is consumed under control of MTHFR.
- 10-formyltetrahydrofolic acid is consumed under control of MTFMT.
- 5-methyltetrahydrofolic acid is consumed under control of MTR [PMID 8968736, 9013615].
- L-homoserine is consumed under control of CBS.
- L-methionine is consumed under control of IL4I1, MARS1, MAT2A, MAT2B, MSRB2, MSRB3.
- S-adenosyl-L-homocysteine is consumed under control of AHCY [PMID 2596825, 12590576, 26974671].
- L-serine is consumed under control of CBS; SHMT1 [PMID 8505317, 8611185, 9038835].
- homocysteine is consumed under control of BHMT, CBS; MTR [PMID 20532609].
- L-cystathionine is consumed under control of BHMT; CTH [PMID 10212249, 10727430, 15189131, 19261609].
- 5'-S-methyl-5'-thioadenosine is consumed under control of MTAP [PMID 2543672, 3091600, 6785752, 8687427, 16000004, 22464254].
- glycine betaine is consumed under control of BHMT [PMID 8798461, 9281325, 18230605, 18457970, 23665415].
- phosphate(3-) is consumed under control of MTAP.
- 5,6,7,8-tetrahydrofolic acid is consumed under control of SHMT1.
- Each of acceptor, choline is used to produce electron donor, glycine betaine.
- water is used to produce S-adenosyl-L-methionine, diphosphate(4-), phosphate(3-).
- S-adenosyl-L-methionine is used to produce sarcosine [PMID 10843803, 11810299]; S-adenosylmethioninamine; S-adenosyl-L-homocysteine [PMID 1528988, 1594447, 1847521, 1965190, 2001229, 2403362 and 29 more].
- ATP is used to produce S-adenosyl-L-methionine, adenosine 5'-monophosphate, diphosphate(4-), phosphate(3-).
- glycine is used to produce S-adenosyl-L-homocysteine, sarcosine [PMID 10843803, 11810299].
- Each of S-adenosylmethioninamine, putrescine is used to produce 5'-S-methyl-5'-thioadenosine, spermidine.
- (6R)-5,10-methylenetetrahydrofolate(2-) is used to produce 5-methyltetrahydrofolic acid [PMID 1119805, 2383427]; NAD(+).
- 10-formyltetrahydrofolic acid is used to produce 5,6,7,8-tetrahydrofolic acid.
- 5-methyltetrahydrofolic acid is used to produce L-methionine [PMID 8968736, 9013615]; 5,6,7,8-tetrahydrofolic acid.
- L-homoserine is used to produce L-cystathionine.
- L-methionine is used to produce 4-methylthio-2-oxobutanoic acid, S-adenosyl-L-methionine, ammonia, diphosphate(4-), hydrogen peroxide, methionine S-oxide, phosphate(3-); adenosine 5'-monophosphate [PMID 911815, 1874447, 1998498, 2176490, 2785919, 3170595 and 23 more].
- S-adenosyl-L-homocysteine is used to produce adenosine [PMID 2596825, 12590576]; homocysteine.
- NADH is used to produce 5-methyltetrahydrofolic acid, NAD(+).
- L-serine is used to produce water; (6R)-5,10-methylenetetrahydrofolate(2-), glycine [PMID 8505317, 8611185, 9038835]; L-cystathionine [PMID 681363, 9790750].
- homocysteine is used to produce 5,6,7,8-tetrahydrofolic acid, L-cystathionine, L-methionine, N,N-dimethylglycine, water.
- L-cystathionine is used to produce homocysteine; L-cysteine [PMID 10727430, 15189131]; 2-oxobutanoic acid [PMID 10212249, 19261609].
- Each of 5'-S-methyl-5'-thioadenosine, phosphate(3-) is used to produce L-methionine, S-methyl-5-thio-alpha-D-ribose 1-phosphate.
- glycine betaine is used to produce L-methionine, N,N-dimethylglycine [PMID 9281325].
- 5,6,7,8-tetrahydrofolic acid is used to produce (6R)-5,10-methylenetetrahydrofolate(2-), glycine.
- AHCY controls production of adenosine [PMID 1711890, 2596825, 7305945, 9586999, 12590576, 18769049]; homocysteine [PMID 18487201].
- AMD1 controls production of S-adenosylmethioninamine.
- BHMT controls production of L-methionine, N,N-dimethylglycine [PMID 9281325]; homocysteine.
- CBS controls production of water; L-cystathionine [PMID 10052942, 11524006].
- CHDH controls production of electron donor, glycine betaine.
- CTH controls production of L-cysteine [PMID 10727430, 15189131]; 2-oxobutanoic acid [PMID 6456763, 10212249, 11578145, 16037612, 16444005, 19261609].
- DNMT1 controls production of sarcosine; S-adenosyl-L-homocysteine [PMID 1594447].
- IL4I1 controls production of ammonia, hydrogen peroxide [PMID 17356132]; 4-methylthio-2-oxobutanoic acid.
- MARS1 controls production of adenosine 5'-monophosphate, diphosphate(4-).
- Each of MAT2A, MAT2B controls production of S-adenosyl-L-methionine, diphosphate(4-), phosphate(3-).
- Each of MSRB2, MSRB3 controls production of methionine S-oxide.
- MTAP controls production of L-methionine, S-methyl-5-thio-alpha-D-ribose 1-phosphate.
- MTFMT controls production of 5,6,7,8-tetrahydrofolic acid.
- MTHFR controls production of 5-methyltetrahydrofolic acid [PMID 7647779, 9719624]; NAD(+).
- MTR controls production of L-methionine [PMID 8968736, 9013615]; 5,6,7,8-tetrahydrofolic acid.
- SHMT1 controls production of glycine [PMID 627563, 8505317, 8611185, 9038835]; (6R)-5,10-methylenetetrahydrofolate(2-) [PMID 8505317, 8611185, 9038835].
- SRM controls production of spermidine; 5'-S-methyl-5'-thioadenosine [PMID 2069720, 2730590, 8343131].
- acceptor reacts with choline.
- water reacts with ATP, L-methionine.
- S-adenosyl-L-methionine reacts with glycine [PMID 10843803, 11810299].
- ATP reacts with L-methionine.
- S-adenosylmethioninamine reacts with putrescine.
- (6R)-5,10-methylenetetrahydrofolate(2-) reacts with NADH.
- 5-methyltetrahydrofolic acid reacts with homocysteine.
- L-homoserine reacts with L-serine.
- L-serine reacts with 5,6,7,8-tetrahydrofolic acid, homocysteine.
- homocysteine reacts with glycine betaine.
- 5'-S-methyl-5'-thioadenosine reacts with phosphate(3-).
- Found in complexes with one another: MAT2A, MAT2B [PMID 14681455, 25075345].

Genes (19): AHCY, AMD1, BHMT, CBS, CHDH, CTH, DNMT1, IL4I1, MARS1, MAT2A, MAT2B, MSRB2, MSRB3, MTAP, MTFMT, MTHFR, MTR, SHMT1, SRM
Small molecules (37): (6R)-5,10-methylenetetrahydrofolate(2-); 10-formyltetrahydrofolic acid; 2-oxobutanoic acid; 4-methylthio-2-oxobutanoic acid; 5'-S-methyl-5'-thioadenosine; 5,6,7,8-tetrahydrofolic acid; 5-methyltetrahydrofolic acid; ATP; L-cystathionine; L-cysteine; L-homoserine; L-methionine; L-serine; N,N-dimethylglycine; NAD(+); NADH; S-adenosyl-L-homocysteine; S-adenosyl-L-methionine; S-adenosylmethioninamine; S-methyl-5-thio-alpha-D-ribose 1-phosphate; acceptor; adenosine; adenosine 5'-monophosphate; ammonia; choline; diphosphate(4-); electron donor; glycine; glycine betaine; homocysteine; hydrogen peroxide; methionine S-oxide; phosphate(3-); putrescine; sarcosine; spermidine; water

Pathway: Cystathionine beta-Synthase Deficiency